LILRA3 (leukocyte immunoglobulin-like receptor, subfamily A (without TM domain), member 3)
Signalling relations curated in SPIKE. Organism: Homo sapiens.

Interacts with: EWSR1 (IP) [PMID 16189514, 16713569]